MNXR118468: tRNA(adenine34) aminohydrolase

Reaction: a hypoxanthine 34 in tRNAs + NH4(+) = an adenine34 in tRNA + H(+) + H2O
Mass and charge balanced.
Compounds:
- a hypoxanthine 34 in tRNAs (MNXM114624; metacycM:Hypoxanthine-In-tRNAs-34s), C10H10N4O11P2*2, charge -2, SMILES [*]OP(=O)([O-])OC[C@H]1O[C@@H](N2C=NC3=C2N=CNC3=O)[C@H](O)[C@@H]1OP(=O)([O-])O[*]
- NH4(+) (MNXM729302; chebi:28938), H4N, charge 1, SMILES [H][N+]([H])([H])[H]
- an adenine34 in tRNA (MNXM114640; metacycM:Adenine-34-in-tRNAs), C10H11N5O10P2*2, charge -2, SMILES [*]OP(=O)([O-])OC[C@H]1O[C@@H](N2C=NC3=C(N)N=CN=C32)[C@H](O)[C@@H]1OP(=O)([O-])O[*]
- H(+) (MNXM1; mnx:PROTON), H, charge 1, SMILES [H+]
- H2O (WATER; mnx:WATER), H2O, charge 0, SMILES [H]O[H]
EC numbers: 3.5.4.33 (tRNA(adenine(34)) deaminase)

The same reaction in each source database:
- MetaCyc RXN-13997 (tRNA(adenine34) aminohydrolase): H+ + an adenine34 in tRNA + H2O => a hypoxanthine 34 in tRNAs + ammonium
